palbociclib
Mus musculus, Comparative Toxicogenomics Database, MeSH C500026

Palbociclib results in decreased expression of mRNA:
- Ccna2, Ccnf, Cdk1 (PMID 24606660)

Palbociclib results in increased expression of mRNA:
- Cdk7 (PMID 24606660)

Interactions in context:
- [CDKN2A gene mutant form results in increased susceptibility to palbociclib] which affects the activity of CASP3 protein (PMID 24098593)
- [CDKN2A gene mutant form results in increased susceptibility to palbociclib] which affects the activity of CASP7 protein (PMID 24098593)
- [CDKN2A gene mutant form results in increased expression of CCND1 protein] which results in increased susceptibility to palbociclib (PMID 24098593)
- [CDKN2A gene mutant form results in increased expression of CCND2 protein] which results in increased susceptibility to palbociclib (PMID 24098593)
- [CDKN2A gene mutant form results in increased expression of CCND3 protein] which results in increased susceptibility to palbociclib (PMID 24098593)
- [CDKN2A gene mutant form results in increased expression of CDK4 protein] which results in increased susceptibility to palbociclib (PMID 24098593)
- [CDKN2A gene mutant form results in increased expression of CDK6 protein] which results in increased susceptibility to palbociclib (PMID 24098593)
- CDKN2A gene mutant form results in increased susceptibility to palbociclib (PMID 24098593)
- [CDKN2A gene mutant form results in increased susceptibility to palbociclib] which results in decreased phosphorylation of RB1 protein (PMID 24098593)

Effects on cell and tissue processes:
- palbociclib inhibits the reaction [Carboplatin results in increased apoptotic process], in Hematopoietic Stem Cells (PMID 22302033)
- [CDKN2A gene mutant form results in increased susceptibility to palbociclib] which results in decreased cell population proliferation, in Brain Stem, Cell Line, Tumor (PMID 24098593)
- palbociclib inhibits the reaction [Carbon Tetrachloride results in increased cell population proliferation], in Liver (PMID 20100483)
- palbociclib inhibits the reaction [Carboplatin results in decreased cell population proliferation], in Hematopoietic Stem Cells (PMID 22302033)
- palbociclib results in decreased cell population proliferation, in Blood, Stem Cells (PMID 24606660)
- palbociclib results in increased cellular senescence, in Breast, Cell Line, Tumor (PMID 22094256)
- [CDKN2A gene mutant form results in increased susceptibility to palbociclib] which results in increased negative regulation of mitotic cell cycle, in Brain Stem, Cell Line, Tumor (PMID 24098593)
- palbociclib results in increased negative regulation of mitotic cell cycle, in Blood, Stem Cells (PMID 24606660)
